Synthesis of glycosylphosphatidylinositol (GPI)
Signed pathway graph from Reactome. Organism: Homo sapiens.
Genes (6): GPI, PIGB, PIGL, PIGN, PIGV, PIGW

dolichyl phosphate D-mannose activates or gives rise to (+) mannose (a1-6) (ethanolamineP) mannose (a1-4) glucosaminyl-acyl-PI; mannose (a1-2) mannose (a1-6) (ethanolamineP) mannose (a1-4) glucosaminyl-acyl-PI; dolichol phosphate; mannose (a1-4) glucosaminyl-acyl-PI
mannose (a1-6) (ethanolamineP) mannose (a1-4) glucosaminyl-acyl-PI activates or gives rise to (+) dolichol phosphate; mannose (a1-2) mannose (a1-6) (ethanolamineP) mannose (a1-4) glucosaminyl-acyl-PI
Fatty acyl CoA activates or gives rise to (+) CoA; glucosaminyl-acyl-PI
H2O activates or gives rise to (+) Acetate; glucosaminyl-PI
UDP-N-acetyl-D-glucosamine activates or gives rise to (+) N-acetylglucosaminyl-PI; UDP
phosphatidylethanolamine activates or gives rise to (+) (ethanolamineP) mannose (a1-2) mannose (a1-6) (ethanolamineP) mannose (a1-4) glucosaminyl-acyl-PI; Diacylglycerol
phosphatidylinositol activates or gives rise to (+) N-acetylglucosaminyl-PI; UDP
N-acetylglucosaminyl-PI activates or gives rise to (+) Acetate; glucosaminyl-PI
GPI mannosyltransferase I activates or gives rise to (+) mannose (a1-4) glucosaminyl-acyl-PI
GPI-GnT activates or gives rise to (+) UDP
PIG-F:GPI7 complex activates or gives rise to (+) (ethanolamineP) mannose (a1-2) (ethanolamineP) mannose (a1-6) (ethanolamineP) mannose (a1-4) glucosaminyl-acyl-PI
PIG-F:PIG-O complex activates or gives rise to (+) (ethanolamineP) mannose (a1-2) mannose (a1-6) (ethanolamineP) mannose (a1-4) glucosaminyl-acyl-PI
PIGB activates or gives rise to (+) mannose (a1-2) mannose (a1-6) (ethanolamineP) mannose (a1-4) glucosaminyl-acyl-PI
mannose (a1-2) mannose (a1-6) (ethanolamineP) mannose (a1-4) glucosaminyl-acyl-PI activates or gives rise to (+) Diacylglycerol; (ethanolamineP) mannose (a1-2) mannose (a1-6) (ethanolamineP) mannose (a1-4) glucosaminyl-acyl-PI
(ethanolamineP) mannose (a1-2) mannose (a1-6) (ethanolamineP) mannose (a1-4) glucosaminyl-acyl-PI activates or gives rise to (+) (ethanolamineP) mannose (a1-2) (ethanolamineP) mannose (a1-6) (ethanolamineP) mannose (a1-4) glucosaminyl-acyl-PI
PIGL activates or gives rise to (+) glucosaminyl-PI
glucosaminyl-PI activates or gives rise to (+) CoA; glucosaminyl-acyl-PI
PIGV activates or gives rise to (+) dolichol phosphate
PIGW activates or gives rise to (+) glucosaminyl-acyl-PI
glucosaminyl-acyl-PI activates or gives rise to (+) glucosaminyl-acyl-PI; dolichol phosphate; mannose (a1-4) glucosaminyl-acyl-PI
mannose (a1-4) glucosaminyl-acyl-PI activates or gives rise to (+) Diacylglycerol
UniProt:O95427 PIGN activates or gives rise to (+) Diacylglycerol